MIBiG BGC0000180: legioliulin

Organism: Legionella parisiensis (NCBI taxon 45071)
Biosynthetic class: PKS, Trans-AT type I
Locus: KM222819.1, positions 4550-31415. Evidence linking the locus to the compound: Knock-out studies; Gene expression correlated with compound production
Annotation: completeness complete, quality questionable.

Compounds
legioliulin: C19H14O3, 290.0943 Da; SMILES OC1=C2C(=O)OC(\C=C\C=C\C3=CC=CC=C3)=CC2=CC=C1; bioactivity: fluorescent; database ids npatlas:NPA0480

Genes, in cluster order
AIU36103.1 (4827 aa, + strand): LglD. predicted role: biosynthetic; domain order CAL_domain - PP-binding - PKS_KS(Trans-AT-KS) - Trans-AT_docking - PKS_DH2 - PKS_KR - PKS_PP - PKS_KS(Trans-AT-KS) - Trans-AT_docking - PP-binding - PKS_KS(Trans-AT-KS) - Trans-AT_docking - PKS_PP - PKS_KS(Trans-AT-KS) - Trans-AT_docking - PKS_KR - PKS_PP
AIU36104.1 (1342 aa, + strand): LglE. predicted role: biosynthetic, additional; domain order PKS_KS(Hybrid-KS) - PKS_DH2 - PKS_PP - Thioesterase
AIU36105.1 (306 aa, - strand): LglF
AIU36106.1 (234 aa, - strand): LglG
AIU36107.1 (429 aa, - strand): LglH. predicted role: transport
AIU36108.1 (354 aa, - strand): LglI
AIU36109.1 (433 aa, - strand): LglJ
AIU36110.1 (573 aa, - strand): PAL phenylalanine ammonia lyase. role: precursor biosynthesis (shown by heterologous expression)

Assembly line
Module 1 on AIU36103.1 (PKS trans at starter): ACP
Module 2 on AIU36103.1 (PKS trans at): ketosynthase - ketoreductase - dehydratase - ACP
Module 3 on AIU36103.1 (PKS trans at): ketosynthase - ACP
Module 4 on AIU36103.1 (PKS trans at): ketosynthase - ACP
Module 5 on AIU36103.1 (PKS trans at): ketosynthase - ketoreductase - ACP
Module 6 on AIU36103.1 (PKS trans at): ketosynthase - dehydratase - ACP

References: PMID 23821465